Nucleus matrix
Organism: Homo sapiens
Source: UniProt location, location

Members (59):
AHCTF1, AKAP8, AKAP8L, ALOX5, ARFGEF1, ATXN3, ATXN7, CENPF, CENPW, CFL1, CFL2, CHMP1A, DGKQ, ENC1, ERCC8, FIGN, GMCL1, GMCL2, HAT1, HNRNPU, IFFO1, KIF4A, KIF4B, KRT18, KRT8, LGALS13, LMNA, LRIF1, MAEA, MATR3, MBD1, MORC2, MORC3, NSMF, NUMA1, OGG1, PAXIP1, PHACTR3, PPIG, PRPF40A, PSPC1, RAD21, RGS12, RUVBL1, RUVBL2, SATB1, SATB2, SCAF8, SFPQ, SORBS1
SRPK1, SRRM1, TENM1, TGFB1I1, THOC1, VIM, YY1, ZNF326, ZNF350